Relations of Homo sapiens O-adenylyl-L-serine(1-) residue in HumanCyc, through Pathway Commons
The pairs below are inferred automatically from reactions and complexes. Any citations are for those, not for the pair itself.

O-adenylyl-L-serine(1-) residue is produced from Protein serine.